Pathway: L-isoleucine biosynthesis
Organism: Anoxybacillus flavithermus (strain DSM 21510 / WK1)

Class: Amino-acid biosynthesis

Sub-pathway: L-isoleucine from 2-oxobutanoate
Step 2 of 4: Ketol-acid reductoisomerase (NADP(+)), gene ilvC (Aflv_0593), UniProt B7GH18, EC 1.1.1.86
  (2R)-2,3-dihydroxy-3-methylbutanoate + NADP(+) = (2S)-2-acetolactate + NADPH + H(+) [RHEA:22068]
  (2R,3R)-2,3-dihydroxy-3-methylpentanoate + NADP(+) = (S)-2-ethyl-2-hydroxy-3-oxobutanoate + NADPH + H(+) [RHEA:13493]
  Cofactors: Mg(2+)
  Evidence for the pathway: by sequence model
